diaminobutyrate acetyltransferase
EC 2.3.1.178
Class: Transferases > Acyltransferases > Transferring groups other than aminoacyl groups
Systematic name: acetyl-CoA:L-2,4-diaminobutanoate N4-acetyltransferase
Also called: L-2,4-diaminobutyrate acetyltransferase; L-2,4-diaminobutanoate acetyltransferase; EctA; diaminobutyric acid acetyltransferase; DABA acetyltransferase; 2,4-diaminobutanoate acetyltransferase; DAB acetyltransferase; DABAcT; acetyl-CoA:L-2,4-diaminobutanoate 4-N-acetyltransferase

Reaction:
  acetyl-CoA + L-2,4-diaminobutanoate = CoA + (2S)-4-acetamido-2-aminobutanoate

Reactions in KEGG:
  L-2,4-Diaminobutanoate + Acetyl-CoA <=> N(gamma)-Acetyldiaminobutyrate + CoA (R06978)

Substrates:
  acetyl-CoA; L-2,4-diaminobutanoate

Products:
  CoA; (2S)-4-acetamido-2-aminobutanoate

Pathways:
  Glycine, serine and threonine metabolism (map00260)
  Metabolic pathways (map01100)
  Microbial metabolism in diverse environments (map01120)

Comment:
  Requires Na+ or K+ for maximal activity [3]. Ornithine, lysine, aspartate, and alpha-, beta- and gamma-aminobutanoate cannot act as substrates [3]. However, acetyl-CoA can be replaced by propanoyl-CoA, although the reaction proceeds more slowly [3]. Forms part of the ectoine-biosynthesis pathway.

Orthologs:
  L-2,4-diaminobutyric acid acetyltransferase (ectA, K06718)

History:
  EC 2.3.1.178 created 2006

References:
  Peters P et al. The biosynthesis of ectoine. FEMS Microbiol Lett 71:157-162 (1990)
  Ono H et al. Characterization of biosynthetic enzymes for ectoine as a compatible solute in a moderately halophilic eubacterium, Halomonas elongata. J Bacteriol 181:91-9 (1999) PMID:9864317
  Reshetnikov AS et al. Cloning, purification, and characterization of diaminobutyrate acetyltransferase from the halotolerant methanotroph Methylomicrobium alcaliphilum 20Z. Biochemistry (Mosc) 70:878-83 (2005) PMID:16212543
  Kuhlmann AU and Bremer E. Osmotically regulated synthesis of the compatible solute ectoine in Bacillus pasteurii and related Bacillus spp. Appl Environ Microbiol 68:772-83 (2002) PMID:11823218
  Louis P and Galinski EA. Characterization of genes for the biosynthesis of the compatible solute ectoine from Marinococcus halophilus and osmoregulated expression in Escherichia coli. Microbiology 143 ( Pt 4):1141-9 (1997) PMID:9141677
